Target: CPT1C
Organism: Homo sapiens
Identifier: Q8TCG5
Protein name: Palmitoyl thioesterase CPT1C

Regulation collected from pathway and interaction resources:
Signalling regulators without a cited paper, each activates CPT1C: FOXA2, PPARA, PPARD, PPARG, RXRA, RXRB, RXRG, STAT3 [Wang]
Transcription factors without a cited paper, each regulates transcription of CPT1C: CREB3L2, RXRA, RXRB, RXRG [JASPAR, KEGG, DoRothEA confidence C]
hsa-miR-1291 targets the mRNA of CPT1C [miRTarBase; PMID 32641987]
Binding partners, no direction known: ACACB [KEGG, Wang]; ACSL1 [KEGG, Wang]; PPARA [KEGG]; STAT3 [KEGG]

Intercellular roles and location: intracellular, transmembrane
NetPath pathways: Ghrelin